Ortholog: Tequatrovirus homing endonuclease
KEGG ortholog K27669

## Functional classification
- KEGG Orthology (KO) > Not Included in Pathway or Brite > Unclassified: genetic information processing > Viral proteins
